Curated chemical-gene interactions, Comparative Toxicogenomics Database
Organism: Homo sapiens

The compound results in decreased activity of protein:
- MME, MMEL1 (PMID 18084312)
- ACE (PMID 11762555)

The compound results in increased expression of protein:
- NPPA (PMID 11762555)

Compound: omapatrilat (MeSH C106266)
